Drug: Duvakitug (USAN/INN)
KEGG drug D12950

## Properties
* Formula: C6366H9838N1682O2006S42
* Exact mass: 143288.7789
* Mol weight: 143377.10
* Type: Peptide Monoclonal antibody
* Sequence: (Heavy chain) QVQLVQSGAE VKKPGASVKV SCKASGYTFT SYDINWVRQA PGQGLEWMGW LNPNSGYTGY AQKFQGRVTM TADRSTSTAY MELSSLRSED TAVYYCAREV PETAAFEYWG QGTLVTVSSA STKGPSVFPL APSSKSTSGG TAALGCLVKD YFPEPVTVSW NSGALTSGVH TFPAVLQSSG LYSLSSVVTV PSSSLGTQTY ICNVNHKPSN TKVDKKVEPK SCDKTHTCPP CPAPELLGGP SVFLFPPKPK DTLMISRTPE VTCVVVDVSH EDPEVKFNWY VDGVEVHNAK TKPREEQYNS TYRVVSVLTV LHQDWLNGKE YKCKVSNKAL PAPIEKTISK AKGQPREPQV YTLPPSRDEL TKNQVSLTCL VKGFYPSDIA VEWESNGQPE NNYKTTPPVL DSDGSFFLYS KLTVDKSRWQ QGNVFSCSVM HEALHNHYTQ KSLSLSPG (Light chain) QSVLTQPPSV SGAPGQRVTI SCTSSSSDIG AGLGVHWYQQ LPGTAPKLLI EGYYNRPSGV PDRFSGSKSG TSASLTITGL LPEDEGDYYC QSWDGTLSAL FGGGTKLTVL GQPKAAPSVT LFPPSSEELQ ANKATLVCLI SDFYPGAVTV AWKADSSPVK AGVETTTPSK QSNNKYAASS YLSLTPEQWK SHRSYSCQVT HEGSTVEKTV APTECS (Disulfide bridge: H22-H96, H146-H202, H222-L215, H228-H'228, H231-H'231, H263-H323, H369-H427, H'22-H'96, H'146-H'202, H'222-L'215, H'263-H'323, H'369-H'427, L22-L90, L138-L197, L'22-L'90, L'138-L'197)

## Efficacy
* Anti-inflammatory

## Targets
* TNFSF15

## Pathways of the targets
* Cytokine-cytokine receptor interaction (hsa04060)

## Classification
* Target-based classification of drugs > Cytokines and receptors > Cytokines > Tumor necrosis factors > TNFSF15

## Comment
* Treatment of ulcerative colitis and Crohn's disease

## Cross-references
* CAS: 2750005-84-4
* PubChem: 500141100
